DUN1 (SGD:S000002259)
GO-CAM causal activity model. Organism: Saccharomyces cerevisiae S288C.

Annotated activities:
- DUN1 acts in DNA damage checkpoint signaling [mutant phenotype: PMID 11904430]
- DUN1 has protein kinase activity [high throughput direct assay: PMID 16319894]
- DUN1 has protein kinase activity; input SML1 [direct assay: PMID 11904430]
- DUN1 has protein serine/threonine kinase activity; input SOD1 [direct assay: PMID 24647101]
Other statements:
- DUN1 (located in nucleus) [high throughput direct assay: PMID 14562095]